7alpha-hydroxy-3-oxochol-4-en-24-oate (cpd41567) in ModelSEED biochemistry

formula C24H35O4, charge -1; SMILES C[C@H](CCC(=O)[O-])[C@H]1CC[C@H]2[C@@H]3[C@H](O)C=C4CC(=O)CC[C@]4(C)[C@H]3CC[C@]12C; InChIKey TWFBYOYWZNNYFK-NLXMLWGDSA-M

Synonyms: 7alpha-hydroxy-3-oxochol-4-enoate

MetaCyc CPD-23236; ChEBI 87747

Formed in:
- Cholate + 7alpha-hydroxy-3-oxochol-4-en-24-oyl-CoA <=> Choloyl-CoA + 7alpha-hydroxy-3-oxochol-4-en-24-oate (rxn59776)
Consumed in:
- 7alpha-hydroxy-3-oxochol-4-en-24-oate => H2O + 3-oxochola-4,6-dien-24-oate (rxn52468)